ModelSEED biochemistry: reactions without an EC number (Primary Database) (part 16 of 108)

21104 reactions.

H2O + 3-Sulfinopyruvate => Pyruvate + Sulfite
  -, rxn32943; KEGG R04861; MetaCyc 3-SULFINYL-PYRUVATE-SPON-RXN; obsolete duplicate of rxn15497, rxn32945, rxn32947
NADPH + O2 + H+ + L-Cysteine + 3-Indoleacetaldoxime => 2 H2O + NADP + S-(Indolylmethylthiohydroximoyl)-L-cysteine
  indole-3-acetaldehyde-oxime,NADPH:oxidoreductase, rxn32944; KEGG R08168; obsolete duplicate of rxn14354, rxn32946
H2O + 3-Sulfinopyruvate => Pyruvate + Sulfite
  -, rxn32945; KEGG R04861; MetaCyc 3-SULFINYL-PYRUVATE-SPON-RXN; obsolete duplicate of rxn15497, rxn32943, rxn32947
NADPH + O2 + H+ + L-Cysteine + 3-Indoleacetaldoxime => 2 H2O + NADP + S-(Indolylmethylthiohydroximoyl)-L-cysteine
  indole-3-acetaldehyde-oxime,NADPH:oxidoreductase, rxn32946; KEGG R08168; obsolete duplicate of rxn14354, rxn32944
H2O + 3-Sulfinopyruvate => Pyruvate + Sulfite
  -, rxn32947; KEGG R04861; MetaCyc 3-SULFINYL-PYRUVATE-SPON-RXN; obsolete duplicate of rxn15497, rxn32943, rxn32945
H2O + N6-Dimethylallyladenine <=> 2 H+ + Zeatin
  RXN-4317, rxn32962; dG'0 2.0 +/- 0.4 kcal/mol (eQuilibrator); MetaCyc RXN-4317; not balanced as written (CI:2); obsolete duplicate of rxn07857
H2O + NADPH + Isopentenyl-ATP => NADP + 3 H+ + trans-Zeatin riboside triphosphate
  RXN-4304, rxn32997; dG'0 -11.5 +/- 0.7 kcal/mol (eQuilibrator); MetaCyc RXN-4304; not balanced as written (CI:4); obsolete duplicate of rxn11509
22alpha-Hydroxy-campesterol => 2 H+ + 22alpha-Hydroxy-campest-4-en-3-one
  22alpha-Hydroxy-campesterol:3-oxosteroid Delta5-Delta4-isomerase,NAD+ 3-oxidoreductase, rxn33008; dG'0 -11.3 +/- 0.6 kcal/mol (eQuilibrator); KEGG R07446; MetaCyc RXN-4226; also called 22alpha-Hydroxy-campesterol:3-oxosteroid; Delta5-Delta4-isomerase,NAD+ 3-oxidoreductase; not balanced as written (CI:2); obsolete duplicate of rxn07279, rxn33010
22alpha-Hydroxy-campesterol => 2 H+ + 22alpha-Hydroxy-campest-4-en-3-one
  22alpha-Hydroxy-campesterol:3-oxosteroid Delta5-Delta4-isomerase,NAD+ 3-oxidoreductase, rxn33010; dG'0 -11.3 +/- 0.6 kcal/mol (eQuilibrator); KEGG R07446; MetaCyc RXN-4226; also called 22alpha-Hydroxy-campesterol:3-oxosteroid; Delta5-Delta4-isomerase,NAD+ 3-oxidoreductase; not balanced as written (CI:2); obsolete duplicate of rxn07279, rxn33008
NADP + Hydroxycinnamoyl-CoA <=> NADPH + H+ + Benzoyl acetyl-CoA
  RXN-2003, rxn33045; dG'0 6.4 +/- 0.3 kcal/mol (eQuilibrator); MetaCyc RXN-2003; obsolete duplicate of rxn23758, rxn33046
NADP + Hydroxycinnamoyl-CoA <=> NADPH + H+ + Benzoyl acetyl-CoA
  RXN-2003, rxn33046; dG'0 6.4 +/- 0.3 kcal/mol (eQuilibrator); MetaCyc RXN-2003; obsolete duplicate of rxn23758, rxn33045
6-Deoxotyphasterol => 2 H+ + 3-Dehydro-6-deoxoteasterone
  RXN-776, rxn33049; dG'0 -11.3 +/- 0.6 kcal/mol (eQuilibrator); KEGG R07473; MetaCyc RXN-776; not balanced as written (CI:-2); obsolete duplicate of rxn07305, rxn32823, rxn33054
6-Deoxotyphasterol => 2 H+ + 3-Dehydro-6-deoxoteasterone
  RXN-776, rxn33054; dG'0 -11.3 +/- 0.6 kcal/mol (eQuilibrator); KEGG R07473; MetaCyc RXN-776; not balanced as written (CI:-2); obsolete duplicate of rxn07305, rxn32823, rxn33049
Betaine aldehyde hydrate => H2O + Betaine aldehyde
  RXN-6268, rxn33070; MetaCyc RXN-6268; obsolete duplicate of rxn24144
H2O + 1D-myo-inositol (1,2,3,6) tetrakisphosphate <=> Phosphate + 1D-myo-inositol (1,2,3) trisphosphate
  RXN-7248, rxn33073; dG'0 -0.6 +/- 0.4 kcal/mol (eQuilibrator); MetaCyc RXN-7248; obsolete duplicate of rxn24272, rxn30893, rxn33171
NADPH + O2 + H+ + 4-Coumarate => H2O + NADP + Caffeate
  p-coumarate 3-hydroxylase, rxn33076; MetaCyc RXN-1103; obsolete duplicate of rxn21324, rxn21325
NADPH + UDP-glucose + H+ => H2O + NADP + UDP-L-rhamnose
  RXN-5482.c.metaexp.CPD-12575, rxn33085; dG'0 -14.8 +/- 0.5 kcal/mol (eQuilibrator); MetaCyc RXN-5482
H2O + trans-Zeatin riboside triphosphate => Phosphate + H+ + trans-Zeatin riboside diphosphate
  RXN-4310, rxn33133; dG'0 -6.7 +/- 1.5 kcal/mol (dGPredictor); KEGG R08063; MetaCyc RXN-4310; obsolete duplicate of rxn07852
H2O + 1D-myo-inositol (1,2,3,6) tetrakisphosphate <=> Phosphate + 1D-myo-inositol (1,2,3) trisphosphate
  RXN-7248, rxn33171; dG'0 -0.6 +/- 0.4 kcal/mol (eQuilibrator); MetaCyc RXN-7248; obsolete duplicate of rxn24272, rxn30893, rxn33073
ATP + Inositol 3-phosphate <=> ADP + H+ + Inositol 3,4-bisphosphate
  RXN-7202, rxn33216; dG'0 -2.6 +/- 0.4 kcal/mol (eQuilibrator); MetaCyc RXN-7202; obsolete duplicate of rxn24259, rxn33313
H2O + trans-Zeatin riboside <=> D-Ribose + Zeatin
  RXN-4318, rxn33224; dG'0 -0.7 +/- 0.7 kcal/mol (eQuilibrator); KEGG R08073; MetaCyc RXN-4318; obsolete duplicate of rxn07862
H2O + Terephthalate => Benzoate + H2CO3
  -, rxn33225; dG'0 -3.5 +/- 0.5 kcal/mol (eQuilibrator); KEGG R07835; obsolete duplicate of rxn07626, rxn11689, rxn33311
H2O + 2-oxindole-3-acetyl-asp <=> L-Aspartate + 2-indolinone-3-acetate
  RXN-3185, rxn33279; MetaCyc RXN-3185; obsolete duplicate of rxn23844
H2O + Rattex => H+ + 2-Coumarinate
  RXN-8037, rxn33286; KEGG R04999; MetaCyc RXN-8037; obsolete duplicate of rxn03403, rxn33288
H2O + Rattex => H+ + 2-Coumarinate
  RXN-8037, rxn33288; KEGG R04999; MetaCyc RXN-8037; obsolete duplicate of rxn03403, rxn33286
NADH + H+ + Acetol <=> NAD + (S)-Propane-1,2-diol
  RXN-8632, rxn33305; dG'0 -6.4 +/- 0.3 kcal/mol (eQuilibrator); MetaCyc RXN-8632; Rhea 28667, 28668, 28669, 28670; obsolete duplicate of rxn25047
H2O + Terephthalate => Benzoate + H2CO3
  -, rxn33311; dG'0 -3.5 +/- 0.5 kcal/mol (eQuilibrator); KEGG R07835; obsolete duplicate of rxn07626, rxn11689, rxn33225
ATP + Inositol 3-phosphate <=> ADP + H+ + Inositol 3,4-bisphosphate
  RXN-7202, rxn33313; dG'0 -2.6 +/- 0.4 kcal/mol (eQuilibrator); MetaCyc RXN-7202; obsolete duplicate of rxn24259, rxn33216
H2O + Benzoyl-CoA => CoA + H+ + Benzoate
  RXN-2005, rxn33321; dG'0 -7.0 +/- 0.4 kcal/mol (eQuilibrator); MetaCyc RXN-2005; obsolete duplicate of rxn23759, rxn23760, rxn33322
H2O + Benzoyl-CoA => CoA + H+ + Benzoate
  RXN-2005, rxn33322; dG'0 -7.0 +/- 0.4 kcal/mol (eQuilibrator); MetaCyc RXN-2005; obsolete duplicate of rxn23759, rxn23760, rxn33321
NADPH + O2 + H+ + 5,7,24(28)-Ergostatrienol => 2 H2O + NADP + 5,7,22,24(28)-Ergostatetraenol
  RXN3O-227, rxn33353; MetaCyc RXN3O-227; BiGG C22STDS, ERG5; also called C-22 sterol desaturase (NADP); Cytochrome P450 61; obsolete duplicate of rxn12919, rxn33356
NADPH + O2 + H+ + 5,7,24(28)-Ergostatrienol => 2 H2O + NADP + 5,7,22,24(28)-Ergostatetraenol
  RXN3O-227, rxn33356; MetaCyc RXN3O-227; BiGG C22STDS, ERG5; also called C-22 sterol desaturase (NADP); Cytochrome P450 61; obsolete duplicate of rxn12919, rxn33353
H2O + Citraconate <=> D-erythro-3-Methylmalate
  -, rxn33387; dG'0 -0.2 +/- 0.7 kcal/mol (eQuilibrator); KEGG R03898; Rhea 42424, 42425, 42426, 42427; also called 2-methylmaleate hydratase; D-erythro-3-methylmalate hydro-lyase (2-methylmaleate-forming); obsolete duplicate of rxn02751
NADPH + 3'-Phosphoadenylylselenate => NADP + Adenosine 3-5-bisphosphate + H+ + Selenite
  -, rxn33388; KEGG R04940; obsolete duplicate of rxn11637
H2O + Isopentenyl-ATP => Phosphate + H+ + Isopentenyl-ADP
  RXN-4309, rxn33472; dG'0 -6.7 +/- 1.5 kcal/mol (dGPredictor); KEGG R08061; MetaCyc RXN-4309; obsolete duplicate of rxn07850
3-(2-propenoic acid)-4,6-hydroxy cyclohexa-2,5-dienone => H2O + 3-(2-propenoic acid)-o-benzoquinone
  RXN-8333, rxn33480; MetaCyc RXN-8333; obsolete duplicate of rxn24823, rxn30953
H+ + L-2-Amino-acetoacetate => CO2 + Aminoacetone
  -, rxn33515; dG'0 -3.1 +/- 0.9 kcal/mol (Group contribution); KEGG R03758; MetaCyc THREOSPON-RXN; BiGG AOBUTDs; Rhea 25653, 25654, 25655, 25656; also called L-2-amino-3-oxobutanoate decarboxylation (spontaneous); obsolete duplicate of rxn02666, rxn33517
H+ + L-2-Amino-acetoacetate => CO2 + Aminoacetone
  -, rxn33517; dG'0 -3.1 +/- 0.9 kcal/mol (Group contribution); KEGG R03758; MetaCyc THREOSPON-RXN; BiGG AOBUTDs; Rhea 25653, 25654, 25655, 25656; also called L-2-amino-3-oxobutanoate decarboxylation (spontaneous); obsolete duplicate of rxn02666, rxn33515
(22R,23R)-22,23-Dihydroxycampesterol => 2 H+ + (22R,23R)-22,23-Dihydroxy-campest-4-en-3-one
  -, rxn33564; dG'0 -11.3 +/- 0.6 kcal/mol (eQuilibrator); KEGG R07789; MetaCyc RXN-11533; not balanced as written (CI:2); obsolete duplicate of rxn15703
S-(2-Hydroxyethyl)glutathione => 2 H+ + S-(Formylmethyl)glutathione
  -, rxn33584; dG'0 -6.6 +/- 0.5 kcal/mol (eQuilibrator); KEGG R07120; not balanced as written (CI:-2); obsolete duplicate of rxn04923, rxn33586, rxn33587, rxn33590
S-(2-Hydroxyethyl)glutathione => 2 H+ + S-(Formylmethyl)glutathione
  -, rxn33586; dG'0 -6.6 +/- 0.5 kcal/mol (eQuilibrator); KEGG R07120; not balanced as written (CI:-2); obsolete duplicate of rxn04923, rxn33584, rxn33587, rxn33590
S-(2-Hydroxyethyl)glutathione => 2 H+ + S-(Formylmethyl)glutathione
  -, rxn33587; dG'0 -6.6 +/- 0.5 kcal/mol (eQuilibrator); KEGG R07120; not balanced as written (CI:-2); obsolete duplicate of rxn04923, rxn33584, rxn33586, rxn33590
S-(2-Hydroxyethyl)glutathione => 2 H+ + S-(Formylmethyl)glutathione
  -, rxn33590; dG'0 -6.6 +/- 0.5 kcal/mol (eQuilibrator); KEGG R07120; not balanced as written (CI:-2); obsolete duplicate of rxn04923, rxn33584, rxn33586, rxn33587
Anhydroglycinol => H+ + Daidzein
  -, rxn33613; KEGG R07725; obsolete duplicate of rxn07539, rxn33615
Anhydroglycinol => H+ + Daidzein
  -, rxn33615; KEGG R07725; obsolete duplicate of rxn07539, rxn33613
Glucose-1-phosphate + GDP-L-galactose <=> GDP-glucose + L-Galactose 1-phosphate
  RXN4FS-13, rxn33631; Rhea 65712, 65713, 65714, 65715
H2O + 1D-myo-inositol (1,2) biphosphate => Phosphate + 1D-myo-inositol (2) monophosphate
  RXN-7246, rxn33652; dG'0 -3.7 +/- 0.4 kcal/mol (eQuilibrator); MetaCyc RXN-7246; obsolete duplicate of rxn24270, rxn30891
O2 + L-Aspartate + Glycerone-phosphate => 2 H2O + Phosphate + H2O2 + H+ + Quinolinate
  QUINOLINATE-SYNTHE-MULTI-RXN, rxn33657; MetaCyc QUINOLINATE-SYNTHE-MULTI-RXN; obsolete duplicate of rxn20662
H2O + Esculetin => H+ + 3,4,6-trihydroxy-cis-cinnamate
  RXN-8335, rxn33679; MetaCyc RXN-8335; obsolete duplicate of rxn24825, rxn33682
H2O + Esculetin => H+ + 3,4,6-trihydroxy-cis-cinnamate
  RXN-8335, rxn33682; MetaCyc RXN-8335; obsolete duplicate of rxn24825, rxn33679
H2O + NADPH + Isopentenyl-AMP => NADP + 3 H+ + trans-Zeatin riboside monophosphate
  RXN-4308, rxn33705; dG'0 -11.5 +/- 0.7 kcal/mol (eQuilibrator); MetaCyc RXN-4308; not balanced as written (CI:4); obsolete duplicate of rxn11693
H+ + 2-isopropyl-3-oxosuccinate => CO2 + 4MOP
  RXN-7800, rxn33725; dG'0 -3.1 +/- 1.3 kcal/mol (Group contribution); KEGG R01652; MetaCyc RXN-7800; BiGG OMCDC, OMCDCm; Rhea 25078, 25079, 25080, 25081; also called 2-Oxo-4-methyl-3-carboxypentanoate decarboxylation; 2-oxo-4-methyl-3-carboxypentanoate decarboxylation; obsolete duplicate of rxn01208, rxn30417
Acetate + indol <=> 2 H+ + Indoleacetate
  RXN-1408, rxn33734; MetaCyc RXN-1408; not balanced as written (CI:2); obsolete duplicate of rxn23703
Acetyl-CoA + L-Serine + H2S <=> CoA + Acetate + L-Cysteine
  CYSSYNMULTI-RXN, rxn33737; MetaCyc CYSSYNMULTI-RXN; obsolete duplicate of rxn19345, rxn33741, rxn33748
Acetyl-CoA + L-Serine + H2S <=> CoA + Acetate + L-Cysteine
  CYSSYNMULTI-RXN, rxn33741; MetaCyc CYSSYNMULTI-RXN; obsolete duplicate of rxn19345, rxn33737, rxn33748
Acetyl-CoA + L-Serine + H2S <=> CoA + Acetate + L-Cysteine
  CYSSYNMULTI-RXN, rxn33748; MetaCyc CYSSYNMULTI-RXN; obsolete duplicate of rxn19345, rxn33737, rxn33741
S-Adenosyl-homocysteine + H+ + 24-Methylenecholesterol => S-Adenosyl-L-methionine + Desmosterol
  -, rxn33751; KEGG R03725; MetaCyc RXN-21840; obsolete duplicate of rxn06465
GDP-glucose <=> GDP-mannose
  RXN4FS-14, rxn33755; dG'0 -0.4 +/- 0.0 kcal/mol (openTECR); MetaCyc RXN4FS-14; also called GDP-alpha-D-glucose 2-epimerase; obsolete duplicate of rxn26761, rxn33757, rxn33765
6'-hydroxyferuloyl-CoA => CoA + Scopoletin
  RXN4FS-6, rxn33756; MetaCyc RXN-12350; obsolete duplicate of rxn22796, rxn33832
GDP-glucose <=> GDP-mannose
  RXN4FS-14, rxn33757; dG'0 -0.4 +/- 0.0 kcal/mol (openTECR); MetaCyc RXN4FS-14; also called GDP-alpha-D-glucose 2-epimerase; obsolete duplicate of rxn26761, rxn33755, rxn33765
GDP-glucose <=> GDP-mannose
  RXN4FS-14, rxn33765; dG'0 -0.4 +/- 0.0 kcal/mol (openTECR); MetaCyc RXN4FS-14; also called GDP-alpha-D-glucose 2-epimerase; obsolete duplicate of rxn26761, rxn33755, rxn33757
H2O + Indoleacetate => 2 H+ + 2-indolinone-3-acetate
  RXN-3181, rxn33830; dG'0 -5.2 +/- 0.6 kcal/mol (eQuilibrator); MetaCyc RXN-3181; not balanced as written (CI:2); obsolete duplicate of rxn23840
NADPH + O2 + H+ + Episterol => 2 H2O + NADP + 5,7,24(28)-Ergostatrienol
  RXN3O-218, rxn33831; MetaCyc RXN3O-218; BiGG C5STDS, ERG3; also called C-5 sterol desaturase; obsolete duplicate of rxn12918
6'-hydroxyferuloyl-CoA => CoA + Scopoletin
  RXN4FS-6, rxn33832; MetaCyc RXN-12350; obsolete duplicate of rxn22796, rxn33756
hn <=> (nothing)
  Cyclic Electron Transport Chain, rxn33887; MetaCyc RXN-18878, RXN-18900
H+ + Malonyl-acyl-carrierprotein- + Palmitoyl-ACP <=> CO2 + ACP + 3-Oxostearoyl-[acp]
  3-oxoacyl-[acyl-carrier-protein] synthase (n-C18:0), rxn34703; MetaCyc RXN-9632, RXN3O-1803; not balanced as written (CI:-1); obsolete duplicate of rxn13851
ATP + ocdca + ACP <=> PPi + AMP + H+ + Stearoyl-[acyl-carrier protein]
  long-chain-fatty-acid-[acyl-carrier-protein] ligase (18:0), rxn34745; MetaCyc RXN-13268; not balanced as written (CI:1)
NADP + Sorbitol <=> NADPH + H+ + alpha-D-Glucose
  D-Glucitol:NADP+ 1-oxidoreductase, rxn34768; dG'0 4.3 +/- 0.4 kcal/mol (eQuilibrator); KEGG R01787
H+ + Glycerol-3-phosphate + Stearoyl-[acyl-carrier protein] <=> ACP + 1-octadecanoyl-sn-glycerol 3-phosphate
  glycerol-3-phosphate acyltransferase (C18:0), rxn34959; MetaCyc RXN-16024; not balanced as written (CI:-1)
H2O + 4-Oxoglutaramate => NH3 + 2-Oxoglutarate
  Hydrolysis (non-enzymatic), rxn35319; KEGG R00270; MetaCyc RXN-7594; obsolete duplicate of rxn00201
H+ + Chlorophyll a <=> Mg + Pheophytins
  chlorophyll a demetalase, rxn35377; KEGG R08584; MetaCyc RXN-8378; also called chlorophyll-a magnesium-lyase (pheophytin-a-forming); obsolete duplicate of rxn14340
Hydroxymethylbilane <=> H2O + UroporphyrinogenI
  uroporphyrinogen I synthase, rxn35412; KEGG R03166; MetaCyc RXN-14396; obsolete duplicate of rxn02265
H2S2O3 => S + Sulfite
  Thiosulfate formation, spontaneous, rxn35517; KEGG R00864; obsolete duplicate of rxn00625
NADPH + H+ + 2-Oxo-3-hydroxyisovalerate <=> NADP + (R)-2,3-Dihydroxy-3-methylbutanoate
  ketol-acid reductoisomerase, (R)-2,3-Dihydroxy-3-methylbutanoate forming, rxn35530; dG'0 -6.4 +/- 0.3 kcal/mol (eQuilibrator); KEGG R04440; Rhea 31139, 31140, 31141, 31142
H2O + NAD + (S)-Methylmalonate semialdehyde => NADH + 2 H+ + Methylmalonate
  aldehyde dehydrogenase (NAD+), rxn35536; dG'0 -9.0 +/- 0.4 kcal/mol (eQuilibrator); KEGG R03869; Rhea 31043, 31044, 31045, 31046
NAD + (S,S)-2,3-Butanediol <=> NADH + H+ + (R)-Acetoin
  (S,S)-butane-2,3-diol:NAD+ oxidoreductase, rxn35561; dG'0 2.3 +/- 0.9 kcal/mol (openTECR); KEGG R02344
H2O + Jasmonate <=> 2 H+ + E-12-hydroxyjasmonate
  RXN-10450.c.metaexp.CPD-11253_CPD-734, rxn37020; dG'0 2.0 +/- 0.4 kcal/mol (eQuilibrator); MetaCyc RXN-10450; not balanced as written (CI:2)
H2O + (+)-7-Isojasmonic acid <=> 2 H+ + Z-12-hydroxyjasmonate
  RXN-10450.c.metaexp.CPD-11260_CPD-731, rxn37021; dG'0 2.0 +/- 0.4 kcal/mol (eQuilibrator); MetaCyc RXN-10450; not balanced as written (CI:2)
5 H+ + IdB 1027 <=> (-)-Epicatechin
  RXN-10693.c.metaexp.CPD-591_CPD-7630, rxn37029; MetaCyc RXN-10693; not balanced as written (CI:-4)
UDP-glucose + Quercetin <=> UDP + 2 H+ + quercetin 4'-O-glucoside
  RXN-10788.c.metaexp.CPD-12575, rxn37030; MetaCyc RXN-10788
H2O + NADP + 3-sulfopropaldehyde => NADPH + 2 H+ + 3-sulfopropanoate
  3-sulfopropanal dehydrogenase, rxn37031; dG'0 -9.0 +/- 0.4 kcal/mol (eQuilibrator); MetaCyc RXN-10823
H2O + NAD + 3-sulfopropaldehyde => NADH + 2 H+ + 3-sulfopropanoate
  3-sulfopropanal dehydrogenase, rxn37032; dG'0 -8.9 +/- 0.4 kcal/mol (eQuilibrator); MetaCyc RXN-10823
NADP + DPR <=> NADPH + H+ + DPX
  RXN-11080.c.metaexp.NADP_NADPH, rxn37037; dG'0 2.2 +/- 0.4 kcal/mol (eQuilibrator); MetaCyc RXN-11080
NAD + DPR <=> NADH + H+ + DPX
  RXN-11080.c.metaexp.NAD_NADH, rxn37038; dG'0 2.2 +/- 0.4 kcal/mol (eQuilibrator); MetaCyc RXN-11080
NADPH + H+ + DPX <=> NADP + decaprenylphosphoryl-beta-D-arabinofuranose
  RXN-11081.c.metaexp.NADP_NADPH, rxn37039; dG'0 -2.2 +/- 0.4 kcal/mol (eQuilibrator); MetaCyc RXN-11081
Phytonadiol + 7,9,9'-tricis-Neurosporene => Vitamin K1 + 9,9'-Di-cis-zeta-carotene
  zeta-carotene desaturase, rxn37053; MetaCyc RXN-11356; also called 9,9'-dicis-zeta-carotene desaturase; 9,9'-dicis-zeta-corotene:quinone oxidoreductase; ZDS
9,9'-Di-cis-zeta-carotene + 2-Demethylmenaquinone 8 <=> 2-Demethylmenaquinol 8 + 7,9,9'-tricis-Neurosporene
  zeta-carotene desaturase, rxn37054; MetaCyc RXN-11356; also called 9,9'-dicis-zeta-carotene desaturase; 9,9'-dicis-zeta-corotene:quinone oxidoreductase; ZDS
9,9'-Di-cis-zeta-carotene + Ubiquinone-8 => Ubiquinol-8 + 7,9,9'-tricis-Neurosporene
  zeta-carotene desaturase, rxn37055; MetaCyc RXN-11356; also called 9,9'-dicis-zeta-carotene desaturase; 9,9'-dicis-zeta-corotene:quinone oxidoreductase; ZDS
Ubiquinone-9 + 9,9'-Di-cis-zeta-carotene => 7,9,9'-tricis-Neurosporene + ubiquinol(9)
  zeta-carotene desaturase, rxn37056; MetaCyc RXN-11356; also called 9,9'-dicis-zeta-carotene desaturase; 9,9'-dicis-zeta-corotene:quinone oxidoreductase; ZDS
Ubidecarenone + 9,9'-Di-cis-zeta-carotene => 7,9,9'-tricis-Neurosporene + ubiquinol(10)
  zeta-carotene desaturase, rxn37057; MetaCyc RXN-11356; also called 9,9'-dicis-zeta-carotene desaturase; 9,9'-dicis-zeta-corotene:quinone oxidoreductase; ZDS
Phytonadiol + 7,9,7',9'-Tetra-cis-lycopene => Vitamin K1 + 7,9,9'-tricis-Neurosporene
  zeta-carotene desaturase, rxn37058; MetaCyc RXN-11357; also called 9,9'-dicis-zeta-carotene desaturase; 9,9'-dicis-zeta-corotene:quinone oxidoreductase; ZDS
2-Demethylmenaquinone 8 + 7,9,9'-tricis-Neurosporene <=> 7,9,7',9'-Tetra-cis-lycopene + 2-Demethylmenaquinol 8
  zeta-carotene desaturase, rxn37059; MetaCyc RXN-11357; also called 9,9'-dicis-zeta-carotene desaturase; 9,9'-dicis-zeta-corotene:quinone oxidoreductase; ZDS
Ubiquinone-8 + 7,9,9'-tricis-Neurosporene => 7,9,7',9'-Tetra-cis-lycopene + Ubiquinol-8
  zeta-carotene desaturase, rxn37060; MetaCyc RXN-11357; also called 9,9'-dicis-zeta-carotene desaturase; 9,9'-dicis-zeta-corotene:quinone oxidoreductase; ZDS
Ubiquinone-9 + 7,9,9'-tricis-Neurosporene => 7,9,7',9'-Tetra-cis-lycopene + ubiquinol(9)
  zeta-carotene desaturase, rxn37061; MetaCyc RXN-11357; also called 9,9'-dicis-zeta-carotene desaturase; 9,9'-dicis-zeta-corotene:quinone oxidoreductase; ZDS
Ubidecarenone + 7,9,9'-tricis-Neurosporene => 7,9,7',9'-Tetra-cis-lycopene + ubiquinol(10)
  zeta-carotene desaturase, rxn37062; MetaCyc RXN-11357; also called 9,9'-dicis-zeta-carotene desaturase; 9,9'-dicis-zeta-corotene:quinone oxidoreductase; ZDS
UDP-glucose + GlcA-beta-(1,2)-D-Man-alpha-(1,3)-D-Glc-beta-(1,4)-Glc-alpha-1-diphosphoundecaprenol <=> UDP + H+ + Glc-alpha-(1,4)-GlcA-beta-(1,2)-D-Man-alpha-(1,3)-D-Glc-beta-(1,4)-Glc-alpha-1-diphosphoundecaprenol
  beta-D-glucoronate-(1,2)-alpha-D-mannosyl-(1,3)-beta-D-glucosyl-(1,4)-alpha-D-glucosyl-diphosphoundecaprenol glucosyltransferase, rxn37095; dG'0 -1.4 +/- 0.6 kcal/mol (eQuilibrator); MetaCyc RXN-11805
UDP-glucose + Glc-alpha-(1,4)-GlcA-beta-(1,2)-D-Man-alpha-(1,3)-D-Glc-beta-(1,4)-Glc-alpha-1-diphosphoundecaprenol <=> UDP + H+ + Glc-beta-(1,6)-Glc-alpha-(1,4)-GlcA-beta-(1,2)-D-Man-alpha-(1,3)-D-Glc-beta-(1,4)-Glc-alpha-1-diphosphoundecaprenol
  alpha-D-glucosyl-(1,2)-beta-D-glucoronate-(1,2)-alpha-D-mannosyl-(1,3)-beta-D-glucosyl-(1,4)-alpha-D-glucosyl-diphosphoundecaprenol glucosyltransferase, rxn37096; dG'0 -3.0 +/- 0.6 kcal/mol (eQuilibrator); MetaCyc RXN-11806
NADPH + O2 + 4-Nitrocatechol => H2O + NADP + Nitrite + Hydroxybenzoquinone
  4-nitrocatechol monooxygenase, rxn37098; MetaCyc RXN-11965; Rhea 34307, 34308, 34309, 34310
NADH + O2 + 4-Nitrocatechol => H2O + NAD + Nitrite + Hydroxybenzoquinone
  4-nitrocatechol monooxygenase, rxn37099; MetaCyc RXN-11965; Rhea 34311, 34312, 34313, 34314
NADPH + O2 + 2,3-Dehydro-UWM6 => 2 H2O + NADP + 8-methyltetraphene-1,5,6,11,12-pentol
  prejadomycin monooxygenase/dehydratase, rxn37100; MetaCyc RXN-11982; also called 2,3-dehydro-UWM6 monooxygenase/dehydratase
NADH + O2 + 2,3-Dehydro-UWM6 => 2 H2O + NAD + 8-methyltetraphene-1,5,6,11,12-pentol
  prejadomycin monooxygenase/dehydratase, rxn37101; MetaCyc RXN-11982; also called 2,3-dehydro-UWM6 monooxygenase/dehydratase
beta-D-Glucose + 2-cyclohexene-1-carboxylic acid, 1-hydroxy-6-oxo-, (2-hydroxyphenyl)methyl ester => H2O + beta-D-glucopyranoside, 2-[[[(1-hydroxy-6-oxo-2-cyclohexen-1-yl)carbonyl]oxy]methyl]phenyl
  RXN-12250.c.metaexp.GLC, rxn37150; dG'0 -13.9 +/- 0.4 kcal/mol (eQuilibrator); MetaCyc RXN-12250
NADPH + H+ + 4-Hydroxybutyryl-CoA <=> NADP + CoA + 4-hydroxybutanal
  4-hydroxybutyryl-CoA reductase, rxn37164; dG'0 1.6 +/- 0.4 kcal/mol (eQuilibrator); MetaCyc RXN-12594
NADH + H+ + 4-Hydroxybutyryl-CoA <=> NAD + CoA + 4-hydroxybutanal
  4-hydroxybutyryl-CoA reductase, rxn37165; dG'0 1.6 +/- 0.4 kcal/mol (eQuilibrator); MetaCyc RXN-12594
NADPH + H+ + 5-keto-4-deoxyuronate <=> NADP + 2-keto-3-deoxygluconate
  RXN-13040.c.metaexp.NADP_NADPH, rxn37174; MetaCyc RXN-13040
NADH + H+ + 5-keto-4-deoxyuronate <=> NAD + 2-keto-3-deoxygluconate
  RXN-13040.c.metaexp.NAD_NADH, rxn37175; MetaCyc RXN-13040
NADPH + H+ + CDP-D-xylulose <=> NADP + CDP-D-arabinitol
  CDP-D-xylulose reductase, rxn37179; dG'0 -6.8 +/- 0.3 kcal/mol (eQuilibrator); MetaCyc RXN-13105
NADH + H+ + CDP-D-xylulose <=> NAD + CDP-D-arabinitol
  CDP-D-xylulose reductase, rxn37180; dG'0 -6.8 +/- 0.3 kcal/mol (eQuilibrator); MetaCyc RXN-13105
2 NADPH + Cycloartenol <=> 2 NADP + 24(25)-dihydrocycloartenol
  RXN-4282.c.metaexp.NADP_NADPH, rxn37238; MetaCyc RXN-4282; not balanced as written (CI:2)
2 NADH + Cycloartenol <=> 2 NAD + 24(25)-dihydrocycloartenol
  RXN-4282.c.metaexp.NAD_NADH, rxn37239; MetaCyc RXN-4282; not balanced as written (CI:2)
O2 + 1-Dodecanol => H2O2 + Dodecanal
  RXN-4444.v.metaexp.CPD-7867_CPD-7880, rxn37240; MetaCyc RXN-4444; Rhea 69484, 69485, 69486, 69487; obsolete duplicate of rxn19100, rxn37243
O2 + 1-eicosanol => H2O2 + eicosanal
  RXN-4444.v.metaexp.CPD-7869_CPD-7882, rxn37241; MetaCyc RXN-4444; obsolete duplicate of rxn19102, rxn37244
O2 + 1-tetradecanol => H2O2 + tetradecanal
  RXN-4444.v.metaexp.CPD-7875_CPD-7886, rxn37242; MetaCyc RXN-4444; Rhea 69488, 69489, 69490, 69491; obsolete duplicate of rxn19106, rxn37245
O2 + 1-Dodecanol => H2O2 + Dodecanal
  RXN-4444.x.metaexp.CPD-7867_CPD-7880, rxn37243; MetaCyc RXN-4444; Rhea 69484, 69485, 69486, 69487; obsolete duplicate of rxn19100, rxn37240
O2 + 1-eicosanol => H2O2 + eicosanal
  RXN-4444.x.metaexp.CPD-7869_CPD-7882, rxn37244; MetaCyc RXN-4444; obsolete duplicate of rxn19102, rxn37241
O2 + 1-tetradecanol => H2O2 + tetradecanal
  RXN-4444.x.metaexp.CPD-7875_CPD-7886, rxn37245; MetaCyc RXN-4444; Rhea 69488, 69489, 69490, 69491; obsolete duplicate of rxn19106, rxn37242
O2 + 16-Hydroxypalmitate => H2O2 + 16-Oxo-palmitate
  RXN-4465.c.metaexp.16-HYDROXYPALMITATE_CPD-10512, rxn37246; MetaCyc RXN-4465
O2 + 18-Hydroxyoleate => H2O2 + 18-Oxooleate
  RXN-4465.c.metaexp.18-HYDROXYOLEATE_18-OXOOLEATE, rxn37247; MetaCyc RXN-4465
O2 + 22-Hydroxydocosanoate => H2O2 + 22-Oxo-docosanoate
  RXN-4465.c.metaexp.CPD-13098_CPD-7838, rxn37248; MetaCyc RXN-4465
O2 + 16-Hydroxypalmitate => H2O2 + 16-Oxo-palmitate
  RXN-4465.v.metaexp.16-HYDROXYPALMITATE_CPD-10512, rxn37249; MetaCyc RXN-4465; obsolete duplicate of rxn37246, rxn37252
O2 + 18-Hydroxyoleate => H2O2 + 18-Oxooleate
  RXN-4465.v.metaexp.18-HYDROXYOLEATE_18-OXOOLEATE, rxn37250; MetaCyc RXN-4465; obsolete duplicate of rxn37247, rxn37253
O2 + 22-Hydroxydocosanoate => H2O2 + 22-Oxo-docosanoate
  RXN-4465.v.metaexp.CPD-13098_CPD-7838, rxn37251; MetaCyc RXN-4465; obsolete duplicate of rxn37248, rxn37254
O2 + 16-Hydroxypalmitate => H2O2 + 16-Oxo-palmitate
  RXN-4465.x.metaexp.16-HYDROXYPALMITATE_CPD-10512, rxn37252; MetaCyc RXN-4465; obsolete duplicate of rxn37246, rxn37249
O2 + 18-Hydroxyoleate => H2O2 + 18-Oxooleate
  RXN-4465.x.metaexp.18-HYDROXYOLEATE_18-OXOOLEATE, rxn37253; MetaCyc RXN-4465; obsolete duplicate of rxn37247, rxn37250
O2 + 22-Hydroxydocosanoate => H2O2 + 22-Oxo-docosanoate
  RXN-4465.x.metaexp.CPD-13098_CPD-7838, rxn37254; MetaCyc RXN-4465; obsolete duplicate of rxn37248, rxn37251
NADPH + O2 + H+ + Carnitine => H2O + NADP + (CH3)3N + D,L-malic semialdehyde
  RXN-5921.c.metaexp.CARNITINE_NADP_NADPH, rxn37257; MetaCyc RXN-5921
NADH + O2 + H+ + Carnitine => H2O + NAD + (CH3)3N + D,L-malic semialdehyde
  RXN-5921.c.metaexp.CARNITINE_NAD_NADH, rxn37258; MetaCyc RXN-5921
NADPH + O2 + H+ + D-Carnitine => H2O + NADP + (CH3)3N + D,L-malic semialdehyde
  RXN-5921.c.metaexp.D-CARNITINE_NADP_NADPH, rxn37259; MetaCyc RXN-5921
NADH + O2 + H+ + D-Carnitine => H2O + NAD + (CH3)3N + D,L-malic semialdehyde
  RXN-5921.c.metaexp.D-CARNITINE_NAD_NADH, rxn37260; MetaCyc RXN-5921
H+ + Dihydrolipoate + ribose-1-arsenate => Arsenite + (R)-Lipoic acid + beta-D-Ribofuranose
  RXN-7002.c.metaexp.CPD0-1108, rxn37275; MetaCyc RXN-7002
ATP + NADPH + H+ + 2,4-substituted-furan phosphate <=> NADP + ADP + Phosphate + 2-furaldehyde phosphate
  RXN-8118.c.metaexp.NADP_NADPH, rxn37347; dG'0 3.0 +/- 0.4 kcal/mol (eQuilibrator); MetaCyc RXN-8118
ATP + NADH + H+ + 2,4-substituted-furan phosphate <=> NAD + ADP + Phosphate + 2-furaldehyde phosphate
  RXN-8118.c.metaexp.NAD_NADH, rxn37348; dG'0 3.0 +/- 0.4 kcal/mol (eQuilibrator); MetaCyc RXN-8118
UDP-glucose + delphinidin 3-O-(6''-O-malonyl)-beta-glucoside => UDP + H+ + Delphinidin 3-O-(6''-O-malonyl)-beta-glucoside-3'-O-beta-glucoside
  UDP-glucose:delphinidin 3-O-(6''-O-malonyl)-beta-D-glucoside 3'-O-glucosyltransferase, rxn37349; dG'0 -18.0 +/- 0.5 kcal/mol (eQuilibrator); MetaCyc RXN-8208; Rhea 26498, 26499, 26500, 26501; also called delphinidin 3-O-(6''-O-malonyl)-beta-glucoside 3'-O-glucosyltransferase
NADH + O2 + H+ + PNP => H2O + NAD + Nitrite + Chinone
  4-nitrophenol 4-monooxygenase, rxn37365; MetaCyc RXN-8739
NADPH + H+ + o-Hydroxylaminobenzoate => H2O + NADP + Anthranilate
  RXN-8848.c.metaexp.NADP_NADPH, rxn37373; MetaCyc RXN-8848
NADH + H+ + o-Hydroxylaminobenzoate => H2O + NAD + Anthranilate
  RXN-8848.c.metaexp.NAD_NADH, rxn37374; MetaCyc RXN-8848
UDP-glucose + beta-D-Galactopyranoside, (3beta)-solanid-5-en-3-yl <=> UDP + H+ + beta-solanine
  RXN-8880.c.metaexp.CPD-12575, rxn37375; dG'0 -1.4 +/- 0.6 kcal/mol (eQuilibrator); MetaCyc RXN-8880
NADPH + O2 + H+ + GIPA => H2O + NADP + GALO
  RXN-8941.c.metaexp.NADP_NADPH, rxn37378; MetaCyc RXN-8941
NADH + O2 + H+ + GIPA => H2O + NAD + GALO
  RXN-8941.c.metaexp.NAD_NADH, rxn37379; MetaCyc RXN-8941
NADP + L-2-aminopropan-1-ol <=> NADPH + H+ + L-2-aminopropionaldehyde
  RXN-8943.c.metaexp.NADP_NADPH, rxn37380; dG'0 6.8 +/- 0.3 kcal/mol (eQuilibrator); MetaCyc RXN-8943
NAD + L-2-aminopropan-1-ol <=> NADH + H+ + L-2-aminopropionaldehyde
  RXN-8943.c.metaexp.NAD_NADH, rxn37381; dG'0 6.9 +/- 0.3 kcal/mol (eQuilibrator); MetaCyc RXN-8943
H2O + NADP + L-2-aminopropionaldehyde => NADPH + L-Alanine + 2 H+
  RXN-8945.c.metaexp.NADP_NADPH, rxn37382; dG'0 -9.0 +/- 0.6 kcal/mol (eQuilibrator); MetaCyc RXN-8945
H2O + NAD + L-2-aminopropionaldehyde => NADH + L-Alanine + 2 H+
  RXN-8945.c.metaexp.NAD_NADH, rxn37383; dG'0 -9.0 +/- 0.6 kcal/mol (eQuilibrator); MetaCyc RXN-8945
NADPH + H+ + GDP-4-dehydro-3,6-dideoxymannose <=> NADP + GDP-L-colitose
  RXN-8955.c.metaexp.NADP_NADPH, rxn37384; dG'0 -2.2 +/- 0.4 kcal/mol (eQuilibrator); KEGG R10421; MetaCyc RXN-8955; Rhea 36563, 36564, 36565, 36566; also called GDP-beta-L-colitose:NADP+ 4-oxidoreductase (5-epimerizing)
NADPH + O2 + H+ + phenazine-1-carboxylic acid => H2O + NADP + 1-phenazinecarboxylic acid, 2-hydroxy
  RXN-9065.c.metaexp.NADP_NADPH, rxn37404; MetaCyc RXN-9065
NADH + O2 + H+ + phenazine-1-carboxylic acid => H2O + NAD + 1-phenazinecarboxylic acid, 2-hydroxy
  RXN-9065.c.metaexp.NAD_NADH, rxn37405; MetaCyc RXN-9065
UDP-glucose + Trichloroethanol <=> UDP + H+ + trichloroethanol glucoside
  RXN-9154.c.metaexp.CPD-12575, rxn37407; dG'0 -3.0 +/- 0.6 kcal/mol (eQuilibrator); MetaCyc RXN-9154
NADH + H+ + CDP-4-dehydro-3,6-dideoxy-D-glucose <=> NAD + CDPparatose
  RXN-9159.c.metaexp.NAD_NADH, rxn37408; dG'0 -2.1 +/- 0.6 kcal/mol (eQuilibrator); MetaCyc RXN-9159
NADPH + Sanguinarine <=> NADP + Dihydrosanguinarine
  RXN-9276.c.metaexp.NADP_NADPH, rxn37409; MetaCyc RXN-9276; Rhea 41656, 41657, 41658, 41659
NADH + Sanguinarine <=> NAD + Dihydrosanguinarine
  RXN-9276.c.metaexp.NAD_NADH, rxn37410; MetaCyc RXN-9276; Rhea 41660, 41661, 41662, 41663
NADH + 2 H+ + hexanoyl-1,3,6,8-tetrahydroxy-anthraquinone <=> NAD + (1'S)-averantin
  RXN-9480.c.metaexp.NAD_NADH, rxn37422; MetaCyc RXN-9480
UDP-glucose + Isovitexin => UDP + 2 H+ + Saponarin
  RXN-9715.c.metaexp.CPD-12575, rxn37429; MetaCyc RXN-9715
UDP-glucose + 4-Amino-2,6-dinitrotoluene => UDP + H+ + 4-ADNT glucoside
  RXN-9751.c.metaexp.CPD-12575, rxn37430; MetaCyc RXN-9751; also called 4-amino-2,6-dinitrotoluene 4-N-glucosyltransferase
UDP-glucose + Cerberigenin <=> UDP + H+ + 3-O-beta-D-glucoside digitoxigenin
  RXN-9821.c.metaexp.CPD-12575, rxn37431; dG'0 -1.4 +/- 0.6 kcal/mol (eQuilibrator); MetaCyc RXN-9821
UDP-glucose + digiproside <=> UDP + H+ + glucodigifucoside
  RXN-9823.c.metaexp.CPD-12575, rxn37432; dG'0 -1.4 +/- 0.6 kcal/mol (eQuilibrator); MetaCyc RXN-9823
2 NADPH + O2 + Chromium (VI) => 2 NADP + H2O2 + Chromium (III)
  RXN0-3381.c.metaexp.NADP_NADPH, rxn37433; MetaCyc RXN0-3381; not balanced as written (CI:-1)
2 NADH + O2 + Chromium (VI) => 2 NAD + H2O2 + Chromium (III)
  RXN0-3381.c.metaexp.NAD_NADH, rxn37434; MetaCyc RXN0-3381; not balanced as written (CI:-1)
O2 + H+ + Cadaverine => H2O + 1-amino-5-hydroxyaminopentane
  RXN-10995.d, rxn37701; MetaCyc RXN-10995; not balanced as written (CI:-2); obsolete duplicate of rxn21294
2 NADPH + 2 O2 + 2 L-Arginine + 2 H+ => 2 H2O + 2 NADP + 2 L-hydroxyarginine
  RXN-13564.c, rxn37733; MetaCyc RXN-13564
NADPH + 2 O2 + 2 L-hydroxyarginine => 2 H2O + NADP + H+ + 2 Citrulline + 2 NO
  RXN-13565.c, rxn37734; MetaCyc RXN-13565; Rhea 24664, 24665, 24666, 24667
O2 + Acceptor + carlactone <=> H+ + Donor-H2 + carlactone carboxylate
  RXN-13644.c, rxn37742; MetaCyc RXN-13644; not balanced as written (CPDFORMERROR)
H+ + Dihydrolipoate + ribose-1-arsenate => Arsenite + (R)-Lipoic acid + RIBOSE
  RXN-7002.d, rxn37785; MetaCyc RXN-7002; obsolete duplicate of rxn24223, rxn37787
H+ + Dihydrolipoate + ribose-1-arsenate => Arsenite + (R)-Lipoic acid + beta-D-Ribofuranose
  RXN-7002.d.araexp.CPD0-1108, rxn37786; MetaCyc RXN-7002; obsolete duplicate of rxn37275, rxn37788
H+ + Dihydrolipoate + ribose-1-arsenate => Arsenite + (R)-Lipoic acid + RIBOSE
  RXN-7002.x, rxn37787; MetaCyc RXN-7002; obsolete duplicate of rxn24223, rxn37785
H+ + Dihydrolipoate + ribose-1-arsenate => Arsenite + (R)-Lipoic acid + beta-D-Ribofuranose
  RXN-7002.x.araexp.CPD0-1108, rxn37788; MetaCyc RXN-7002; obsolete duplicate of rxn37275, rxn37786
NADPH + O2 + H+ + 4-coumaroyl-4'-hydroxyphenyllactate => H2O + NADP + caffeoyl-4'-hydroxyphenyllactate
  RXN-7628.r, rxn37790; MetaCyc RXN-7628; obsolete duplicate of rxn24337
Co2+ + Precorrin 2 <=> 3 H+ + cobalt-dihydrosirohydrochlorin
  precorrin-2 cobaltochelatase, rxn37794; MetaCyc RXN-8759
Protein-Red-Disulfides <=> 2 H+ + Protein-Ox-Disulfides
  DISULFOXRED-RXN.d, rxn38083; MetaCyc DISULFOXRED-RXN, DSBBPROT-RXN; not balanced as written (CI:2); obsolete duplicate of rxn19573, rxn19574, rxn38084, rxn38085, rxn38086
Protein-Red-Disulfides <=> 2 H+ + Protein-Ox-Disulfides
  DISULFOXRED-RXN.e, rxn38084; MetaCyc DISULFOXRED-RXN, DSBBPROT-RXN; not balanced as written (CI:2); obsolete duplicate of rxn19573, rxn19574, rxn38083, rxn38085, rxn38086
Protein-Red-Disulfides <=> 2 H+ + Protein-Ox-Disulfides
  DISULFOXRED-RXN.n, rxn38085; MetaCyc DISULFOXRED-RXN, DSBBPROT-RXN; not balanced as written (CI:2); obsolete duplicate of rxn19573, rxn19574, rxn38083, rxn38084, rxn38086
Protein-Red-Disulfides <=> 2 H+ + Protein-Ox-Disulfides
  DISULFOXRED-RXN.w, rxn38086; MetaCyc DISULFOXRED-RXN, DSBBPROT-RXN; not balanced as written (CI:2); obsolete duplicate of rxn19573, rxn19574, rxn38083, rxn38084, rxn38085
NADPH + (2E)-Octadecenoyl-[acp] <=> NADP + Stearoyl-[acyl-carrier protein]
  Enoyl-[acyl-carrier-protein] reductase [NADH], rxn39060; MetaCyc RXN-22455, RXN3O-5293; BiGG FAS1_8_2; Rhea 41928, 41929, 41930, 41931; not balanced as written (CI:1)
H2O + dATP + Ox-Thioredoxin <=> ATP + Red-Thioredoxin
  ATPReduct, rxn39245; MetaCyc RXN-21262
H2O + dGTP + Ox-Thioredoxin <=> GTP + Red-Thioredoxin
  GTPReduct, rxn39246; MetaCyc RXN-21263
H2O + dCTP + Ox-Thioredoxin <=> CTP + Red-Thioredoxin
  CTPReduct, rxn39247; MetaCyc RXN-21264
H2O + dUTP + Ox-Thioredoxin <=> UTP + Red-Thioredoxin
  UTPReduct, rxn39248; MetaCyc RXN-21265
Phosphate + 5'-Deoxyadenosine <=> Adenine + 5-Deoxyribose-1-phosphate
  5-deoxyadenosine phosphorylase, rxn39250; dG'0 2.0 +/- 1.6 kcal/mol (dGPredictor); MetaCyc RXN-14304; Rhea 24869, 24870, 24871, 24872
O2 + 2 R'C(R)SH <=> H2O2 + R'C(R)S-S(R)CR'
  thiol:oxygen oxidoreductase, rxn39257; KEGG R00057; Rhea 17357, 17358, 17359, 17360
O2 + 4 Catechol <=> 2 H2O + 4 Semidione
  Benzenediol:oxygen oxidoreductase, rxn39258; KEGG R00083; not balanced as written (CPDFORMERROR)
2 Cytochrome c2+ + 2 NO <=> H2O + 2 Cytochrome c3+ + Nitrous oxide
  nitrous-oxide:ferricytochrome-c oxidoreductase, rxn39261; KEGG R00294
L-Malate + C15602 <=> Oxaloacetate + p-Hydroquinone
  (S)-malate:quinone oxidoreductase, rxn39263; KEGG R00361; not balanced as written (CPDFORMERROR)
ATP + CoA + Carboxylic acid <=> PPi + AMP + H+ + Acyl-CoA
  carboxylic acid:CoA ligase (AMP-forming), rxn39264; KEGG R00389
CoA + GTP + Carboxylic acid <=> Phosphate + GDP + H+ + Acyl-CoA
  carboxylic acid:CoA ligase (GDP-forming), rxn39266; KEGG R00394